beta-Alanine metabolism (SABIO-RK pathway)
Class: Metabolism of Other Amino Acids

1. FAD + Propanoyl-CoA <-> Acryloyl-CoA + FADH2
   butyryl-CoA dehydrogenase (EC 1.3.8.1): Homo sapiens ACADS (P16219)
   isovaleryl-CoA dehydrogenase (EC 1.3.8.4): Homo sapiens IVD (P26440)
   activators (+): Electron-transferring flavoprotein; Phenazine methosulfate
2. Propanoyl-CoA + Electron-transferring flavoprotein <-> Acryloyl-CoA + Reduced electron-transferring flavoprotein
3. beta-Alanyl-CoA <-> NH3 + Acryloyl-CoA
4. NAD+ + 5,6-Dihydrouracil <-> NADH + H+ + Uracil
   dihydropyrimidine dehydrogenase (NAD+) (EC 1.3.1.1): Escherichia coli preA (P25889), preT (P76440); Rattus norvegicus
5. NADP+ + 5,6-Dihydrouracil <-> H+ + Uracil + NADPH
   dihydropyrimidine dehydrogenase (NADP+) (EC 1.3.1.2): Rattus norvegicus Dpyd (O89000)
   cofactors: FAD; Fe2+
6. H2O + 5,6-Dihydrouracil <-> N-Carbamoyl-beta-alanine
   dihydropyrimidinase (EC 3.5.2.2): Blastobacter sp.; Pseudomonas aeruginosa dht (Q9I676); Rattus norvegicus; Saccharomyces kluyveri PYD2 (Q9P903)
   activators (+): Ca2+; Cd2+; Co2+; Mg2+; Mn2+; Ni2+; Zn2+
   inhibitors (-): (+)-Dihydromyricetin; Myricetin
   cofactors: Co2+
7. L-Aspartate <-> CO2 + beta-Alanine
   aspartate 1-decarboxylase (EC 4.1.1.11): Escherichia coli panD (P0A790), panD (P0C7I4); Homo sapiens GADL1 (Q6ZQY3)
   inhibitors (-): 3-Hydroxyaspartic acid; D-Serine; L-Cysteate; L-Glutamate; L-Serine; Oxaloacetate; Succinate
   cofactors: Pyridoxal phosphate; Pyruvate
8. L-Alanine + 3-Oxopropanoate <-> Pyruvate + beta-Alanine
9. 2-Oxoglutarate + beta-Alanine <-> L-Glutamate + 3-Oxopropanoate
   4-aminobutyrate transaminase (EC 2.6.1.19): Rattus norvegicus Abat (P50554)
   inhibitors (-): 4-Aminobutanoate
10. H2O + N-Acetyl-beta-alanine <-> Acetate + beta-Alanine
11. ATP + L-Arginine + beta-Alanine <-> Diphosphate + AMP + beta-Alanyl-L-arginine
12. NAD+ + 3-Hydroxypropanoate <-> NADH + H+ + 3-Oxopropanoate
   3-hydroxypropionate dehydrogenase (EC 1.1.1.59): Sus scrofa
13. Coenzyme A + 3-Hydroxypropanoate <-> H2O + 3-Hydroxypropanoyl-CoA
   3-hydroxyisobutyryl-CoA hydrolase (EC 3.1.2.4): Rattus norvegicus
14. ATP + beta-Alanine + (R)-Pantoate <-> Diphosphate + AMP + (R)-Pantothenate
   pantoate---beta-alanine ligase (EC 6.3.2.1): Escherichia coli panC (P31663); Mycobacterium tuberculosis panC (P9WIL5)
   inhibitors (-): alpha,beta-Methylene ATP
   cofactors: K+; Mg2+
15. Spermidine + S-Adenosylmethioninamine <-> 5'-Deoxy-5'-(methylthio)adenosine + Spermine
   spermine synthase (EC 2.5.1.22): Homo sapiens SMS (P52788); Mammalia
   thermospermine synthase (EC 2.5.1.79): Thermus thermophilus speE (Q5SK28)
16. H2O + N-Carbamoyl-beta-alanine <-> CO2 + NH3 + beta-Alanine
   beta-ureidopropionase (EC 3.5.1.6): Arabidopsis thaliana PYD3 (Q8H183); Homo sapiens UPB1 (Q9UBR1); Rattus norvegicus Upb1 (Q03248); Zea mays B4FSZ8
   inhibitors (-): (R)-2-Phenylpropionic acid; (RS)-2-(2,6-Dinitrophenoxy)-propionic acid; (RS)-2-Benzylpropionic acid; (S)-2-Phenylpropionic acid; 5-Aminolevulinate; Butanoate; Cyclopropane carboxylic acid; Isobutanoate; Phenylpropanoate; Propanoate
17. ATP + L-Histidine + beta-Alanine <-> Diphosphate + AMP + Carnosine
   carnosine synthase (EC 6.3.2.11): Gallus gallus; Homo sapiens; Mus musculus; Rattus norvegicus
   inhibitors (-): 3-Methylhistidine; N(pai)-Methyl-L-histidine
18. ATP + L-Lysine + beta-Alanine <-> Diphosphate + AMP + beta-Alanyl-L-lysine
19. beta-Alanine <-> Pyridine-2,3-dicarboxylate
20. beta-Alanine <-> beta-Nitropropanoate
21. beta-Alanine <-> beta-Aminopropionitrile
22. ATP + beta-Alanine + N(pai)-Methyl-L-histidine <-> Diphosphate + AMP + beta-Alanyl-N(pai)-methyl-L-histidine
23. H2O + NADP+ + 3-Oxopropanoate <-> H+ + NADPH + Malonate
24. 3-Oxopropanoate <-> H2O + Propynoate
25. NAD+ + Coenzyme A + 3-Oxopropanoate <-> NADH + H+ + CO2 + Acetyl-CoA
   malonate-semialdehyde dehydrogenase (acetylating) (EC 1.2.1.18): Prototheca zopfii; Rattus norvegicus Aldh6a1 (Q02253)
   methylmalonate-semialdehyde dehydrogenase (acylating) (EC 1.2.1.27): Bacillus subtilis iolA (P42412)
26. NADP+ + Coenzyme A + 3-Oxopropanoate <-> H+ + NADPH + CO2 + Acetyl-CoA
27. NAD+ + H2O + 3-Oxopropanoate <-> NADH + H+ + Malonate
   L-glutamate gamma-semialdehyde dehydrogenase (EC 1.2.1.88): Rattus norvegicus Aldh4a1 (P0C2X9)
28. H2O + beta-Alanyl-L-arginine <-> beta-Alanine + Arginine
   cytosol nonspecific dipeptidase (EC 3.4.13.18): Rattus norvegicus
29. 3-Hydroxypropanoyl-CoA <-> H2O + Acryloyl-CoA
   3-hydroxypropionyl-CoA dehydratase (EC 4.2.1.116): Metallosphaera sedula atpA (A4Y189)
   enoyl-CoA hydratase (EC 4.2.1.17): Homo sapiens ECHS1 (P30084)
30. H2O + O2 + Spermine <-> H2O2 + 3-Aminopropanal + Spermidine
   N1-acetylpolyamine oxidase (EC 1.5.3.13): Mus musculus Paox (Q8C0L6)
   With oxygen as acceptor (EC 1.5.3): Homo sapiens SMOX (Q9NWM0)
   spermine oxidase (EC 1.5.3.16): Ascaris suum; Homo sapiens PAOX (Q6QHF9); Zea mays
   cofactors: FAD
31. H2O + Carnosine <-> L-Histidine + beta-Alanine
   beta-Ala-His dipeptidase (EC 3.4.13.20): Homo sapiens CNDP1 (Q96KN2); Rattus norvegicus
   cytosol nonspecific dipeptidase (EC 3.4.13.18): Homo sapiens; Rattus norvegicus
   activators (+): Cd2+; Mn2+
   cofactors: Mn2+
32. H2O + beta-Alanyl-L-lysine <-> L-Lysine + beta-Alanine
33. H2O + beta-Alanyl-N(pai)-methyl-L-histidine <-> beta-Alanine + N(pai)-Methyl-L-histidine
34. Acetyl-CoA + Malonate <-> Acetate + Malonyl-CoA
35. H2O + O2 + Spermidine <-> H2O2 + Putrescine + 3-Aminopropanal
   spermine oxidase (EC 1.5.3.16): Ascaris suum; Homo sapiens PAOX (Q6QHF9); Zea mays
36. H2O + O2 + Spermidine <-> H2O2 + 4-Aminobutanal + 1,3-Diaminopropane
   polyamine oxidase (propane-1,3-diamine-forming) (EC 1.5.3.14): Hordeum vulgare bpao2 (Q93WC0); Zea mays MPAO1 (O64411), Q9FXZ9
37. Malonyl-CoA <-> CO2 + Acetyl-CoA
   malonyl-CoA decarboxylase (EC 4.1.1.9): Bos taurus; Homo sapiens MLYCD (O95822); Rattus norvegicus Mlycd (Q920F5)
   carboxymethylproline synthase (EC 2.3.1.226): Erwinia carotovora carB (Q9XB60)
   naringenin-chalcone synthase (EC 2.3.1.74): Medicago sativa CHS2 (P30074)
38. H2O + O2 + 1,3-Diaminopropane <-> NH3 + H2O2 + 3-Aminopropanal
   primary-amine oxidase (EC 1.4.3.21): Nicotiana tabacum MPO1 (A4GZ88)
39. NAD+ + H2O + 4-Aminobutanal <-> NADH + H+ + 4-Aminobutanoate
   aldehyde dehydrogenase (NAD+) (EC 1.2.1.3): Homo sapiens ALDH2 (P05091), ALDH9A1 (P49189)
   aminobutyraldehyde dehydrogenase (EC 1.2.1.19): Escherichia coli patD (P77674); Homo sapiens ALDH9A1 (P49189); Rattus norvegicus Aldh9a1 (Q9JLJ3)
   With NAD(+) or NADP(+) as acceptor (EC 1.2.1): Rattus norvegicus Q7M053
   inhibitors (-): Citral